Text mining of the figure suggests these Homo sapiens genes: PTEN, CDK5, HEY2, HDAC3, SOX2, BMI1, BMP2, CDK1, CDK2, CDK6, E2F1, E2F4

Caption: Differential control of distinct stages in adult SVZ-OB neurogenesis by different cell cycle regulatory proteins. In response to the proper cues, quiescent type-B stem cells get activated to produce rapidly dividing type-C progenitors, which in turn preferentially commit to a neuronal lineage as neuroblasts that migrates along the RMS and differentiate into post-mitotic interneurons in the OB. These four populations are under the tight control of the cell cycle machinery. In both NSCs/type-B cells and NPCs/type-C cells, a classical/general signaling pathway can be constructed based on existing literature: Pten -> p53 -> Cdki -> Cdk/Cyclin -> Rb family member/E2f. However, distinct members of these protein families seem to play non-redundant roles during these two stages e.g., p21, Cdk2, and p107 act specifically in type-B maintenance while p27, Cdk6, and Rb preferentially regulate type-C proliferation. Interestingly, within the same population, family members can have non-overlapping functions e.g., p63 and p73 in controlling survival of type B cells, or even more, might have opposing roles e.g., E2f3a and E2f3b in regulating Sox2-dependent expansion of the NSCs pool. In neuroblasts, several cell-cycle proteins switch to non-cycling tasks as they act to maintain neuronal commitment e.g., p21 and Cdk6 and neuroblast migration e.g., Cdk5. Finally, following neuronal maturation, specific regulators e.g., Rb, p53, Cdk5 act to preserve cell cycle suppression by inhibiting cell-cycle re-entry (CCE), a process prone to deregulation in the aging OB, thus potentially leading to neurodegeneration. (+); positive control, (–); negative control.
Paper: “Till Death Do Us Part”: A Potential Irreversible Link Between Aberrant Cell Cycle Control and Neurodegeneration in the Adult Olfactory Bulb. Saad Omais, et al. Front Neurosci. 2018;12:144. PMC5854681, Figure 1
Pathway figure: Differential control of distinct stages in adult SVZ-OB neurogenesis by different cell cycle regulatory proteins
